Relations of Homo sapiens DSCR10 in Comparative Toxicogenomics Database, through Pathway Commons

DSCR10 is affected by (+)-catechin [PMID 24763279]; Resveratrol [PMID 23557933]; atrazine [PMID 22378314]; benzo[a]pyrene [PMID 27901495, 30157460]; cadmium atom [PMID 35301059].